# Dried wine grape leaf extracts
KEGG drug D10448
Also called: antistax (TN)

Properties
Source: Vitis vinifera

Efficacy
Antiedemic

Classification
Classification of Japanese OTC drugs > Herbal preparations (not belonging to other categories) > 80 Herbal preparations (not belonging to other categories)
Crude drugs > Dicot plants: rosids > Vitaceae (grape family)

Cross-references
PubChem: 172232541
